A microbial biotransformation rule
Aerobic Likelihood: Neutral
EAWAG-BBD Reaction(s):
- Benzothiophene-S,S-dioxide (O=S1(=O)C=Cc2ccccc12) + O2 + 2H+ + 2e- => (Z)-2-(2-Hydroxyphenyl)ethenesulfinate (Oc1ccccc1\C=C/S([O-])=O) + H2O + H+; catalysed by benzothiophene-S,S-dioxide monooxygenase (EC 1.14.-.-); reference: Kirimura K, Furuya T, Sato R, Ishii Y, Kino K, Usami S. Appl Environ Microbiol (2002) 68(8): 3867-72.
- Dibenzothiophene-5,5-dioxide (O=S1(=O)c2ccccc2-c2ccccc12) + O2 + 2NADH + H+ => 2'-Hydroxybiphenyl-2-sulfinate (Oc1ccccc1-c1ccccc1S([O-])=O) + 2NAD+ + H2O; catalysed by dibenzothiophene-5,5-dioxide monooxygenase (EC 1.14.13.-); reference: Oldfield C, Pogrebinsky O, Simmonds J, Olson ES, Kulpa CF. Microbiology (1997) 143 ( Pt 9): 2961-73.
Comments:
Based on Ishii et al., 2005 and Furuya et al., 2002.
Enzymes whose known reactions match this rule in silico (enviLink): benzothiophene-S,S-dioxide monooxygenase (EC 1.14.-.-); dibenzothiophene-5,5-dioxide monooxygenase (EC 1.14.13.-).

Rule bt0284: Benzothiophene-S,S-dioxide derivative -> 2-Hydroxyphenyl-2-ethenesulfonate derivative.